Automatic matches of the figure's words to Homo sapiens gene names (unchecked): TRADD, TRAF2, RIPK1, RELA

Caption: Proposed mechanisms of action of eudesmane-type sesquiterpene lactones on the TNF-α-induced NF-κB signaling pathway. Structures of alantolactone, alantolactone derivatives, and eudesmane derivatives are presented. TNF-R1 is cleaved to its soluble forms by TACE and released into the culture medium. Upon binding to TNF-α, TNF-R1 recruits TRADD, RIPK1, and TRAF2 to form the membrane-proximal complex, which activates IκB kinase β by phosphorylating serines 177 and 181 in the activation loop. In the cytoplasm, phosphorylated IκBα is ubiquitinated and degraded by the proteasome. Upon dissociation from IκBα, NF-κB subunits, including RelA, translocate to the nucleus and bind to the κB sites of target genes, initiating their transcription. Based on the present and previous studies, the mechanisms of action of eudesmane-type sesquiterpene lactones on the TNF-α-induced NF-κB signaling pathway are proposed as follows: (1) Alantolactone promotes the TACE-dependent shedding of TNF-R1, thereby down-regulating the expression of cell-surface TNF-R1 (this study). (2) Alantolactone inhibits IκB kinase β by interacting with the ATP-binding site [29]. (3) Three alantolactone derivatives inhibit RelA binding to DNA, but not its nuclear translocation [30]. (4) Eudesmane derivatives 3, 4, and 7 promote the ectodomain shedding of TNF-R1 and thereby down-regulate the expression of cell-surface TNF-R1 (this study). (5) Eudesmane derivative 1 inhibits RelA translocation to the nucleus [54]
Paper: Sesquiterpene Lactones Containing an α-Methylene-γ-Lactone Moiety Selectively Down-Regulate the Expression of Tumor Necrosis Factor Receptor 1 by Promoting Its Ectodomain Shedding in Human Lung Adenocarcinoma A549 Cells. Quy Van Vu, et al. Molecules. 2024 Apr;29(8). PMC11053566, F10
Pathway figure: Proposed mechanisms of action of eudesmane-type sesquiterpene lactones on the TNF-Alpha-induced NFKB signaling pathway
